S15 regulon
Shewanella sp W3-18-1, RegPrecise 3

Biological process: Ribosome biogenesis
Regulator family: RF00114
Regulog: S15 - Shewanellaceae
Regulator type: RNA regulatory element
Size: 1 genes in 1 operons
Method: comparative genomics reconstruction; positions are relative to the first gene's start codon

Regulated operons:
Operon rpsO
  Element: CCTCTGGCTGAGTTA... at -56 (score 98.2)
  rpsO (Sputw3181_1073): SSU ribosomal protein S15p (S13e)
